MNXR175785: RXN-10648.c

Reaction: all-trans-beta-carotene = beta,chi-carotene
Not balanced or not checked.

The same reaction in each source database:
- ModelSEED rxn21001 (RXN-10648.c): beta-Carotene = 4 H+ + beta,chi-carotene
